NECAP1: innate immunity interactions
Curated in InnateDB. Organism: Homo sapiens.

- APP interacts with NECAP1 (physical association). protein array, PMID 21832049